MRPL27 (SGD:S000000486)
Organism: Saccharomyces cerevisiae S288C
Type: Gene Ontology causal activity model

Annotated activities:
- MRPL27 acts in mitochondrial translation [curator inference: PMID 12392552]
- MRPL27 has structural constituent of ribosome [direct assay: PMID 12392552]
Other statements:
- MRPL27 (located in mitochondrion) [high throughput direct assay: PMID 16823961]
- MRPL27 (part of mitochondrial large ribosomal subunit) [direct assay: PMID 12392552]